# ZHANG_PKL-MUTANT/WT_DIFF

Organism: Arabidopsis thaliana
Source: PlantGSEA

Expressed 3-fold higher in pkl mutants versus wild-type plants or in pkl plants treated with uniconazole versus wild-type plants treated with uniconazole as determined by microarray analysis. (Table S 8 PubmedID:18539592)

Genes (91):
ABCB21, ADT4, ALPHA-VPE, ARI13, AT1G05510, AT1G11700, AT1G14930, AT1G15790, AT1G19530, AT1G21520, AT1G28650, AT1G34510, AT1G47980, AT1G52100, AT1G54860, AT1G54870, AT1G59740, AT1G71250, AT1G78750, AT2G22590, AT2G25450, AT2G28490, AT2G29340, AT2G37750, AT3G05260,
AT3G22570, AT3G23060, AT3G44020, AT3G58450, AT3G61930, AT4G00320, AT4G00390, AT4G04630, AT4G24130, AT4G25790, AT4G27570, AT4G30170, AT4G31830, AT5G10120, AT5G19800, AT5G22580, AT5G35940, AT5G38170, AT5G43770, AT5G45690, AT5G46230, AT5G47130, AT5G62210, AT5G62800, AtMT4b,
ATPXG2, ATS1, BETA-TIP, BGLU19, CML41, CRA1, CRU2, CRU3, CYP705A19, E12A11, ESM1, FDH, FTM1, GASA2, GASA3, GSTF3, HIS1-3, HSD1, INT4, LTI30, LTP3, ndhG, NHL1, OLEO1, OLEO4,
PAP85, PDF1.4, PDF2.1, PRX52, PSK4, QQS, RHS14, SESA1, SESA2, SESA3, SESA4, SESA5, SOT17, TI1, TIP3;1, UPI

Collection: Literature
